bZIP transcription factor complex, ATF1-ATF1
Organism: Homo sapiens
Complex Portal accession: CPX-6401
Also called: ATF1 transcription factor complex
Assembly: Homodimer

Transcription factor complex which binds to a specific DNA consensus sequence to regulate transcription.

Properties: Dimerization is mediated by the basic leucine-zipper (bZIP) 60-80 amino acid domain, consisting of a highly conserved DNA binding basic region and a more diversified leucine zipper dimerization region. The latter domain adopts an alpha helical structure where leucine, or leucine-like, side chains line up on the same side of the helix and interact with the alpha helix of the leucine zipper of the other family member to enable dimer formation. DNA binding specificity appears to be linked to low-affinity binding sites which guide transcription factors to their cognate target sites.

Gene Ontology: nucleus (GO:0005634); RNA polymerase II transcription regulatory region sequence-specific DNA binding (GO:0000977); regulation of transcription by RNA polymerase II (GO:0006357); DNA-binding transcription activator activity, RNA polymerase II-specific (GO:0001228); RNA polymerase II transcription regulator complex (GO:0090575)

Components:
- ATF1 (Cyclic AMP-dependent transcription factor ATF-1, UniProt P18846), 2 copies

Evidence: physical interaction evidence used in manual assertion (ECO:0000353); intact:EBI-10890903
References: PMID 1655749, PMID 20102225, PMID 12871976, PMID 28186491, PMID 23661758